Possible Homo sapiens genes, matched automatically to the figure's text: PPRC1, CUTA, BCR

Caption: The networks were generated using IPA software and were from the direct comparisons of imig- vs. vela-treated data sets without normalization to WT. The pathway included DEGs with decreased expression (imig/vela, green symbols) and the DEGs with expression level-increased (imig/vela, red symbols). The gene symbols and their interactions are as indicated. (A) The cell division/proliferation network is composed from total 42 DEGs determined by microarray (12 genes, red star) and mRNA-Seq (37 genes, blue star) which includs 7 common genes (blue and red stars) (see gene list in ). A general decrease in DEG expression levels was found in cell division/proliferation network from imig-treated vs. vela-treated spleen. (B) Hematopoietic system network was composed of total 54 DEGs determined by microarray (16 genes, red star) and mRNA-Seq (49 genes, blue star). Among them, 11 were common genes (red and blue stars) (). (C) Inflammatory response/macrophage network was composed of total 41 DEGs determined by microarray (5 genes, red star) and mRNA-Seq (40 genes blue star), of those 4 were common genes (red and blue stars) ().
Paper: Gaucher Disease: Transcriptome Analyses Using Microarray or mRNA Sequencing in a Gba1 Mutant Mouse Model Treated with Velaglucerase alfa or Imiglucerase. Nupur Dasgupta, et al. PLoS One. 2013;8(10):e74912. PMC3790783, F6
Pathway figure: Gaucher Disease: Transcriptome Analyses Using Microarray or mRNA Sequencing in a Gba1 Mutant Mouse Model Treated with Velaglucerase alfa or Imiglucerase
